Pathway figure: Proposed breast cancer signaling pathway based on the KEGG network pathway analysis of hypoxia-activated tumor cell migration
Paper: Exosomal Proteome Profiling: A Potential Multi-Marker Cellular Phenotyping Tool to Characterize Hypoxia-Induced Radiation Resistance in Breast Cancer. Stefani N. Thomas, et al. Proteomes. 2013 Sep;1(2):87-108. PMC4029595, F7
Candidate Homo sapiens genes, from OCR of the figure and alias matching: CDC42, VCL, GSN

Caption: Proposed breast cancer signaling pathway based on the KEGG network pathway analysis of hypoxia-activated tumor cell migration. In EGF-stimulated SKBR3 cells with decreased VPS4B expression, the assembly of F-actin and the formation of filopodia were promoted, suggesting that the dysfunction of the MVB pathway stimulates the migration of tumor cells under hypoxic conditions.
